Kdo Transfer to Lipid IVA

ModelSEED biochemistry holds 8 reactions in this class.

Broader classes: Lipopolysaccharide Biosynthesis; Cell Structure Biosynthesis

Pathways whose reactions all fall in this class (4):
- Kdo transfer to lipid IVA I (2 reactions)
- Kdo transfer to lipid IVA II (2 reactions)
- Kdo transfer to lipid IVA III (Chlamydia) (5 reactions)
- Kdo8N transfer to lipid IVA (2 reactions)